# 5-(N,N-hexamethylene)-amiloride
Type: synthetic organic

Targets:
- α2A-adrenoceptor [ADRA2A] (allosteric modulator, negative; pKd 2.5; human; PMID 1325028, 9584219)
- GnRH1 receptor [GNRHR] (allosteric modulator, negative; pIC50 4.3; human; PMID 18344315)